Type: metabolite

Targets:
- BLT2 receptor [LTB4R2] (agonist, full agonist; pIC50 8.6; human; PMID 18378794)
- BLT2 receptor [LTB4R2] (agonist, full agonist; pEC50 7.7; human; PMID 18378794)

Ligand: 12-hydroxyheptadecatrienoic acid